Candidate Homo sapiens genes, from OCR of the figure and alias matching: KEAP1, IL1B, NQO1, MAF

Caption: Schematic diagram of mechanism on this research. H. cordata and 2-undecanone could effectively activate the Nrf2 pathway to induce the expression of the antioxidative enzymes HO-1 and NQO-1 and thus to counteract intracellular ROS generation, thereby attenuating DNA damage and inflammation caused by B[a]P stimulation and playing a role in the chemoprevention of B[a]P-induced lung carcinogenesis
Paper: Houttuynia cordata Thunb. and its bioactive compound 2-undecanone significantly suppress benzo(a)pyrene-induced lung tumorigenesis by activating the Nrf2-HO-1/NQO-1 signaling pathway. Yanmei Lou, et al. J Exp Clin Cancer Res. 2019;38:242. PMC6556055, F10
Pathway figure: Schematic diagram of mechanism on this research
